a beta-D-glucosylceramide + H2O = an N-acyl-sphingoid base + D-glucose
Rhea reaction RHEA:81447

Left side:
- a beta-D-glucosylceramide [β-D-glucosylceramide]: CHEBI:83264; formula C10H17NO8R2, charge 0; SMILES *C(=O)N[C@@H](CO[C@@H]1O[C@H](CO)[C@@H](O)[C@H](O)[C@H]1O)[C@@H](*)O
- H2O [water]: CHEBI:15377; formula H2O, charge 0; SMILES O
Right side:
- an N-acyl-sphingoid base [N-acylsphingoid]: CHEBI:83273; formula C4H7NO3R2, charge 0; SMILES [1*][C@@H](O)[C@H](CO)NC([2*])=O
- D-glucose [D-glucopyranose]: CHEBI:4167; formula C6H12O6, charge 0; SMILES OC[C@H]1OC(O)[C@H](O)[C@@H](O)[C@@H]1O
Reaction SMILES (left to right): *C(=O)N[C@@H](CO[C@@H]1O[C@H](CO)[C@@H](O)[C@H](O)[C@H]1O)[C@@H](*)O.[H]O[H]>>[1*][C@@H](O)[C@H](CO)NC([2*])=O.OC[C@H]1OC(O)[C@H](O)[C@@H](O)[C@@H]1O
Status: approved, chemically balanced.
Comment: Parent reaction
General form of 2 reaction(s):
- a beta-D-glucosyl-(1<->1')-N-acylsphing-4-enine + H2O = an N-acylsphing-4-enine + D-glucose (RHEA:13269)
- an N-acyl-1-beta-D-glucosyl-15-methylhexadecasphing-4-enine + H2O = an N-acyl-15-methylhexadecasphing-4-enine + D-glucose (RHEA:34755)

Enzymes curated in Swiss-Prot (4 proteins, 1 organisms):
- Caenorhabditis elegans: gba-3, Putative glucosylceramidase 3 (G5ECR8; physiological direction left-to-right; curator inference); gba-1, Putative glucosylceramidase 1 (O16580; physiological direction left-to-right; curator inference); gba-2, Putative glucosylceramidase 2 (O16581; physiological direction left-to-right; curator inference); gba-4, Putative glucosylceramidase 4 (Q9UB00; physiological direction left-to-right; curator inference)
